Proposed model of CypD import pathway into mitochondria
Cyclophilin D is a new non-canonical substrate of the mitochondrial intermembrane space assembly pathway. Mara Equisoain Redin, et al. J Biol Chem. 2025 Dec;301(12). PMC12732308, F5

Proposed model of CypD import pathway into mitochondria. The figure illustrates the proposed import mechanisms of CypD into mitochondria via the Mia40-dependent oxidative folding system. Once in the IMS, CypD interacts with Mia40 Cysteine 55. Mia40 facilitates the import of CypD by forming disulfide bonds through CypD Cys82 and Cys203, which are critical for its correct folding and stabilization. Following this, CypD is translocated into the matrix where, according to the data reported in literature, undergoes the proteolytic removal of the MTS by a so far unidentified MPP
